CDC27: innate immunity interactions
Curated in InnateDB. Organism: Homo sapiens.

CDC27 interacts with PIN1 (physical association). affinity chromatography technology, PMID 10037602; affinity chromatography technology, PMID 9499405; pull down, epithelial cell, cervical cancer cell line, PMID 9499405; pull down, epithelial cell, cervical cancer cell line, PMID 10037602